pard6ga (ZFIN:ZDB-GENE-050923-1)
GO-CAM causal activity model. Organism: Danio rerio.

Other statements:
- pard6ga (located in apical plasma membrane) [direct assay: PMID 18817769]